Curated lipid reactions of one Homo sapiens enzyme (SwissLipids):

1. 2 acetyl-CoA <= acetoacetyl-CoA + CoA (RHEA:21038)

The entry described above is ACAT2 (Acetyl-CoA acetyltransferase, cytosolic, Q9BWD1), Homo sapiens.